Regulon: TyrR regulon
Organism: Serratia proteamaculans 568
Source: RegPrecise 3
Regulator type: Transcription factor
Regulation mode: activator (repressor)
Size: 7 genes in 6 operons
Method: comparative genomics reconstruction; positions are relative to the first gene's start codon
Biological process: Aromatic amino acid metabolism
Effector: Tyrosine; Phenylalanine
Regulator family: TyrR
Regulator locus tag: Spro_2617
Regulog: TyrR - Enterobacteriales

Regulated operons:
- aroL. Site: TCGTAAATATTGAAATACAG at -122 (score 4.9). Genes: aroL (Spro_1018): Shikimate kinase III (EC 2.7.1.71).
- tyrR. Site: CTGTCAACTTTTGCTGACAG at -98 (score 3.6). Genes: tyrR (Spro_2617): Transcriptional regulator of aromatic amino acid biosynthesis.
- aroF-tyrA. Sites: TGGTAATTTTTTATTTACAG at -122 (score 5.1); TCGGATTTAAAACTTTACAT at -99 (score 4.6). Genes: aroF (Spro_0879): 2-keto-3-deoxy-D-arabino-heptulosonate-7-phosphate synthase (EC 2.5.1.54); tyrA (Spro_0880): Chorismate mutase I (EC 5.4.99.5) / Cyclohexadienyl dehydrogenase (EC 1.3.1.12)(EC 1.3.1.43).
- COG2814. Sites: GTGTGAAAATAATTTGCCGT at -87 (score 3.7); TAGTAAGGATTCGTTTACAG at -65 (score 4). Genes: COG2814 (Spro_0690): Predicted tyrosine transporter, COG2814 family.
- tyrP. Site: GCGTAAACTTAAGTTAACAC at -124 (score 4.8). Genes: tyrP (Spro_3276): Tyrosine-specific transport protein.
- aroP. Site: CCGTAAATAAAACAAAACAC at -80 (score 4.4). Genes: aroP (Spro_4013): Aromatic amino acid transport protein AroP.
